Organism: Pongo abelii (Sumatran orangutan) (Pongo pygmaeus abelii)

Sub-pathway: acetoacetate and fumarate from L-phenylalanine
Step 4 of 6: Homogentisate 1,2-dioxygenase, gene HGD, UniProt Q5RF05, EC 1.13.11.5
  homogentisate + O2 => 4-maleylacetoacetate + H(+) [RHEA:15449]
  Cofactors: Fe cation
  Function: Catalyzes the conversion of homogentisate to maleylacetoacetate.

Pathway: L-phenylalanine degradation (amino-acid degradation) in Pongo abelii (Sumatran orangutan) (Pongo pygmaeus abelii).
